Phospholipid metabolism in Legionella pneumophila subsp. pneumophila (strain Philadelphia 1 / ATCC 33152 / DSM 7513)

Class: Lipid metabolism

Member: Phosphate acyltransferase, gene plsX (lpg1392), UniProt Q5ZVP8, EC 2.3.1.274
  a fatty acyl-[ACP] + phosphate = an acyl phosphate + holo-[ACP] [RHEA:42292]
  Location: Cytoplasm
  Evidence for the pathway: by sequence model
Member: Glycerol-3-phosphate acyltransferase, gene plsY (lpg2356), UniProt Q5ZT09, EC 2.3.1.275
  an acyl phosphate + sn-glycerol 3-phosphate = a 1-acyl-sn-glycero-3-phosphate + phosphate [RHEA:34075]
  Location: Cell inner membrane; Multi-pass membrane protein
  Evidence for the pathway: by sequence model
